L-asparagine biosynthesis in Shigella sonnei (strain Ss046)

Class: Amino-acid biosynthesis

Sub-pathway: L-asparagine from L-aspartate (ammonia route)
Step 1 of 1: Aspartate--ammonia ligase, gene asnA (SSON_3875), UniProt Q3YVP8, EC 6.3.1.1
  L-aspartate + NH4(+) + ATP = L-asparagine + AMP + diphosphate + H(+) [RHEA:11372]
  Location: Cytoplasm
  Evidence for the pathway: by sequence model
